Localized Scleroderma
KEGG disease H01493
Also called: Morphea
Category: Skin disease

Localized scleroderma, also known as morphea, is a rare fibrosing disorder of the skin and underlying tissues. Sclerosis is mainly limited to the skin, but subcutaneous tissue, fascia, and underlying muscles and bone may also be involved. It is generally differentiated from systemic scleroderma by the lack of Raynaud's phenomenon and visceral involvements. Localized scleroderma is classified into plaque morphea, generalized morphea, and linear scleroderma subtypes according to the clinical presentation and depth of tissue involvement. Localized scleroderma generally appears at any age, and onset at 20-50 years old is common, with the exception of the linear type, which often develops in childhood. Extracutaneous manifestations in morphea are not rare. The most common extracutaneous manifestations are arthralgia and myalgia. Neurologic manifestations and ocular complications are the most common in those children with head and neck involvement.

Pathogens
- Borrelia burgdorferi

Classification
- Human diseases > Skin diseases > Skin and soft tissue diseases
- Human diseases in ICD-11 classification > 14 Diseases of the skin > Inflammatory dermatoses > Scarring or sclerosing inflammatory dermatoses > EB61  Morphoea

Cross-references
- ICD-11: EB61
- ICD-10: L94.0
- MeSH: D012594

References
- Gorkiewicz-Petkow A and Kalinska-Bienias A. Systemic involvement in localized scleroderma/morphea. Clin Dermatol 33:556-62 (2015) doi:10.1016/j.clindermatol.2015.05.009
- Toki S et al. Clinical and laboratory features of systemic sclerosis complicated with localized scleroderma. J Dermatol 42:283-7 (2015) doi:10.1111/1346-8138.12775
